A logical model

- YAP: level 1 if J_acatenin = 0 and FocalAdhesions = 1 and Stress_Fibers = 1 or J_acatenin = 1 and FocalAdhesions = 1 and Stress_Fibers = 1 and ApicalBasal_Pol = 0 or J_acatenin = 1 and FocalAdhesions = 1 and Stress_Fibers = 1 and ApicalBasal_Pol = 1 and Lats1_2 = 0 or J_acatenin = 1 and FocalAdhesions = 1 and Stress_Fibers = 1 and ApicalBasal_Pol = 1 and Lats1_2 = 1 and AMOT = 0 or J_acatenin = 1 and FocalAdhesions = 1 and Stress_Fibers = 1 and ApicalBasal_Pol = 1 and Lats1_2 = 1 and AMOT = 1 and Merlin = 0; otherwise 0
   inputs: J_acatenin (inhibits), FocalAdhesions (activates), Stress_Fibers (activates), ApicalBasal_Pol (inhibits), Lats1_2 (inhibits), AMOT (inhibits), Merlin (inhibits)
- TRIO: level 1 if YAP = 1; otherwise 0
   inputs: YAP (activates)
- WT1: level 1 if YAP = 1; otherwise 0
   inputs: YAP (activates)
- TAZ: level 1 if J_acatenin = 0 and Stress_Fibers = 1 or J_acatenin = 1 and Stress_Fibers = 1 and ApicalBasal_Pol = 0 or J_acatenin = 1 and Stress_Fibers = 1 and ApicalBasal_Pol = 1 and Lats1_2 = 0 or J_acatenin = 1 and Stress_Fibers = 1 and ApicalBasal_Pol = 1 and Lats1_2 = 1 and AMOT = 0 or J_acatenin = 1 and Stress_Fibers = 1 and ApicalBasal_Pol = 1 and Lats1_2 = 1 and AMOT = 1 and Merlin = 0; otherwise 0
   inputs: J_acatenin (inhibits), Stress_Fibers (activates), ApicalBasal_Pol (inhibits), Lats1_2 (inhibits), AMOT (inhibits), Merlin (inhibits)
- Ecadherin_mRNA_H: level 1 if YAP = 0 and Ecadherin_mRNA = 1 or YAP = 1 and WT1 = 0 and Ecadherin_mRNA = 1; otherwise 0
   inputs: YAP (inhibits), WT1 (inhibits), Ecadherin_mRNA (activates)
- ApicalBasal_Pol: level 1 if CellDensity_High = 1 and ECM = 1 and Nectin3 = 1 and J_Ecadherin = 1 and J_bcatenin = 1 and J_acatenin = 1 and Ecadherin_mRNA_H = 0 and Horizontal_Pol = 0 or CellDensity_High = 1 and ECM = 1 and Nectin3 = 1 and J_Ecadherin = 1 and J_bcatenin = 1 and J_acatenin = 1 and Ecadherin_mRNA_H = 1; otherwise 0
   inputs: CellDensity_High (activates), ECM (activates), Nectin3 (activates), J_Ecadherin (activates), J_bcatenin (activates), J_acatenin (activates), Ecadherin_mRNA_H (activates), Horizontal_Pol (inhibits)
- Mst1_2: level 1 if ApicalBasal_Pol = 1; otherwise 0
   inputs: ApicalBasal_Pol (activates)
- Lats1_2: level 1 if Mst1_2 = 1 and Merlin = 1; otherwise 0
   inputs: Mst1_2 (activates), Merlin (activates)
- AMOT: level 1 if Lats1_2 = 1 and Merlin = 1; otherwise 0
   inputs: Lats1_2 (activates), Merlin (activates)
- miR_29c: level 1 if YAP = 1; otherwise 0
   inputs: YAP (activates)
- PTEN_c: level 1 if ERK = 0 and S6K = 0 and GSK3 = 0 and miR_29c = 0 or ERK = 0 and S6K = 1 and miR_29c = 0 or ERK = 1 and S6K = 1 and GSK3 = 0 and miR_29c = 0; otherwise 0
   inputs: ERK (inhibits), S6K (activates), GSK3 (inhibits), miR_29c (inhibits)
- Merlin: level 1 if AKT_H = 0 and ILK = 0 and J_bcatenin = 1 and J_acatenin = 1 or AKT_H = 0 and ILK = 1 and J_bcatenin = 1 and J_acatenin = 1 and PAK1 = 0; otherwise 0
   inputs: AKT_H (inhibits), ILK (inhibits), J_bcatenin (activates), J_acatenin (activates), PAK1 (inhibits)
- IQGAP1_LeadingE: level 1 if CellDensity_High = 0 and Grb2 = 0 and FocalAdhesions = 1 and Horizontal_Pol = 1 and Rac1 = 0 and Rac1_H = 1 or CellDensity_High = 0 and Grb2 = 0 and FocalAdhesions = 1 and Horizontal_Pol = 1 and Rac1 = 1 or CellDensity_High = 0 and Grb2 = 1 and FocalAdhesions = 1; otherwise 0
   inputs: CellDensity_High (inhibits), Grb2 (activates), FocalAdhesions (activates), Horizontal_Pol (activates), Rac1 (activates), Rac1_H (activates)
- Horizontal_Pol: level 1 if ECM = 1 and FAK = 1 and FocalAdhesions = 1 and TAZ = 1 and ApicalBasal_Pol = 0 and IQGAP1_LeadingE = 1; otherwise 0
   inputs: ECM (activates), FAK (activates), FocalAdhesions (activates), TAZ (activates), ApicalBasal_Pol (inhibits), IQGAP1_LeadingE (activates)
- Rac1: level 1 if Stiff_ECM = 0 and AKT_B = 1 and Nectin3 = 0 and Necl5 = 1 and FocalAdhesions = 1 and TRIO = 1 and Horizontal_Pol = 1 and Casp3 = 0 or Stiff_ECM = 0 and AKT_B = 1 and Nectin3 = 1 and Necl5 = 1 and J_Ecadherin = 0 and FocalAdhesions = 1 and TRIO = 1 and Horizontal_Pol = 1 and Casp3 = 0 or Stiff_ECM = 0 and AKT_B = 1 and Nectin3 = 1 and Necl5 = 1 and J_Ecadherin = 1 and FocalAdhesions = 1 and TRIO = 1 and Merlin = 0 and Horizontal_Pol = 1 and Casp3 = 0 or Stiff_ECM = 1 and AKT_B = 1 and Necl5 = 1 and FocalAdhesions = 1 and TRIO = 1 and Horizontal_Pol = 1 and Casp3 = 0; otherwise 0
   inputs: Stiff_ECM (activates), AKT_B (activates), Nectin3 (inhibits), Necl5 (activates), J_Ecadherin (inhibits), FocalAdhesions (activates), TRIO (activates), Merlin (inhibits), Horizontal_Pol (activates), Casp3 (inhibits)
- Rac1_H: level 1 if Stiff_ECM = 1 and AKT_H = 1 and Nectin3 = 0 and Necl5 = 1 and FocalAdhesions = 1 and TRIO = 1 and Horizontal_Pol = 1 and Rac1 = 1 and miR_34 = 0 and miR_200_b = 0 and miR_200_c = 0 and Casp3 = 0 or Stiff_ECM = 1 and AKT_H = 1 and Nectin3 = 1 and Necl5 = 1 and J_Ecadherin = 0 and FocalAdhesions = 1 and TRIO = 1 and Horizontal_Pol = 1 and Rac1 = 1 and miR_34 = 0 and miR_200_b = 0 and miR_200_c = 0 and Casp3 = 0 or Stiff_ECM = 1 and AKT_H = 1 and Nectin3 = 1 and Necl5 = 1 and J_Ecadherin = 1 and FocalAdhesions = 1 and TRIO = 1 and Merlin = 0 and Horizontal_Pol = 1 and Rac1 = 1 and miR_34 = 0 and miR_200_b = 0 and miR_200_c = 0 and Casp3 = 0; otherwise 0
   inputs: Stiff_ECM (activates), AKT_H (activates), Nectin3 (inhibits), Necl5 (activates), J_Ecadherin (inhibits), FocalAdhesions (activates), TRIO (activates), Merlin (inhibits), Horizontal_Pol (activates), Rac1 (activates), miR_34 (inhibits), miR_200_b (inhibits), miR_200_c (inhibits), Casp3 (inhibits)
- PAK1: level 1 if Rac1 = 0 and Rac1_H = 1 or Rac1 = 1; otherwise 0
   inputs: Rac1 (activates), Rac1_H (activates)
- Migration: level 1 if FocalAdhesions = 1 and Stress_Fibers = 1 and Horizontal_Pol = 1 and Rac1 = 1 and PAK1 = 1; otherwise 0
   inputs: FocalAdhesions (activates), Stress_Fibers (activates), Horizontal_Pol (activates), Rac1 (activates), PAK1 (activates)
- Fast_Migration: level 1 if FocalAdhesions = 1 and Stress_Fibers = 1 and Horizontal_Pol = 1 and Rac1_H = 1 and PAK1 = 1 and Migration = 1; otherwise 0
   inputs: FocalAdhesions (activates), Stress_Fibers (activates), Horizontal_Pol (activates), Rac1_H (activates), PAK1 (activates), Migration (activates)
- IKKa_b: level 1 if AKT_H = 0 and PHD1_2 = 0 or AKT_H = 1; otherwise 0
   inputs: AKT_H (activates), PHD1_2 (inhibits)
- NfkB: level 1 if PAK1 = 0 and IKKa_b = 1 or PAK1 = 1; otherwise 0
   inputs: PAK1 (activates), IKKa_b (activates)
- c_Myb: level 1 if NfkB = 0 and E2F1 = 1 or NfkB = 1; otherwise 0
   inputs: NfkB (activates), E2F1 (activates)
- MCRIP1: level 1 if ERK = 0; otherwise 0
   inputs: ERK (inhibits)
- N_bcatenin: level 1 if GSK3 = 0 and Casp3 = 0 or GSK3 = 1 and ApicalBasal_Pol = 0 and Casp3 = 0 or GSK3 = 1 and ApicalBasal_Pol = 1 and Hif1a_High = 1 and Casp3 = 0; otherwise 0
   inputs: GSK3 (inhibits), ApicalBasal_Pol (inhibits), Hif1a_High (activates), Casp3 (inhibits)
- TGFb_ext: level 1 if TGFb_ext = 1; otherwise 0
   inputs: TGFb_ext (activates)
- Self_Loop: level 1 if Self_Loop = 1; otherwise 0
   inputs: Self_Loop (activates)
- TGF_bRII: level 1 if CellDensity_Low = 0 and TGFb_ext = 0 and Self_Loop = 1 and TGFb_secr = 1 or CellDensity_Low = 0 and TGFb_ext = 1 or CellDensity_Low = 1 and TGFb_ext = 0 and TGFb_secr = 1 or CellDensity_Low = 1 and TGFb_ext = 1; otherwise 0
   inputs: CellDensity_Low (activates), TGFb_ext (activates), Self_Loop (activates), TGFb_secr (activates)
- TGF_bRI: level 1 if CellDensity_Low = 0 and TGFb_ext = 0 and Self_Loop = 0 and TGF_bRII = 1 or CellDensity_Low = 0 and TGFb_ext = 0 and Self_Loop = 1 and TGF_bRII = 0 and TGFb_secr = 1 and pVHL = 0 or CellDensity_Low = 0 and TGFb_ext = 0 and Self_Loop = 1 and TGF_bRII = 1 or CellDensity_Low = 0 and TGFb_ext = 1 or CellDensity_Low = 1 and TGFb_ext = 0 and TGF_bRII = 0 and TGFb_secr = 1 and pVHL = 0 or CellDensity_Low = 1 and TGFb_ext = 0 and TGF_bRII = 1 or CellDensity_Low = 1 and TGFb_ext = 1; otherwise 0
   inputs: CellDensity_Low (activates), TGFb_ext (activates), Self_Loop (activates), TGF_bRII (activates), TGFb_secr (activates), pVHL (inhibits)
- SMAD2_3_4: level 1 if SPRY2 = 0 and YAP = 0 and ApicalBasal_Pol = 0 and TGF_bRII = 1 and TGF_bRI = 1 or SPRY2 = 0 and YAP = 1 and TAZ = 0 and ApicalBasal_Pol = 0 and TGF_bRII = 1 and TGF_bRI = 1 or SPRY2 = 0 and YAP = 1 and TAZ = 1 and TGF_bRII = 1 and TGF_bRI = 1 or SPRY2 = 1 and YAP = 0 and ApicalBasal_Pol = 0 and TGF_bRII = 1 and TGF_bRI = 1 and pVHL = 0 or SPRY2 = 1 and YAP = 1 and TAZ = 0 and ApicalBasal_Pol = 0 and TGF_bRII = 1 and TGF_bRI = 1 and pVHL = 0 or SPRY2 = 1 and YAP = 1 and TAZ = 1 and TGF_bRII = 1 and TGF_bRI = 1 and pVHL = 0; otherwise 0
   inputs: SPRY2 (inhibits), YAP (activates), TAZ (activates), ApicalBasal_Pol (inhibits), TGF_bRII (activates), TGF_bRI (activates), pVHL (inhibits)
- HMGA2: level 1 if SMAD2_3_4 = 1; otherwise 0
   inputs: SMAD2_3_4 (activates)
- ILK_Rictor: level 1 if ILK = 1 and TGF_bRII = 1 and TGF_bRI = 1; otherwise 0
   inputs: ILK (activates), TGF_bRII (activates), TGF_bRI (activates)
- p15: level 1 if FoxO3 = 0 and FoxO1 = 0 and SMAD2_3_4 = 1 or FoxO3 = 0 and FoxO1 = 1 and SMAD2_3_4 = 0 and Myc = 0 or FoxO3 = 0 and FoxO1 = 1 and SMAD2_3_4 = 1 or FoxO3 = 1 and SMAD2_3_4 = 0 and Myc = 0 or FoxO3 = 1 and SMAD2_3_4 = 1; otherwise 0
   inputs: FoxO3 (activates), FoxO1 (activates), SMAD2_3_4 (activates), Myc (inhibits)
- DUSP4: level 1 if SMAD2_3_4 = 1; otherwise 0
   inputs: SMAD2_3_4 (activates)
- Runx1: level 1 if SMAD2_3_4 = 1; otherwise 0
   inputs: SMAD2_3_4 (activates)
- SNAI1: level 1 if GSK3 = 0 and PAK1 = 0 and NfkB = 0 and SMAD2_3_4 = 0 and HMGA2 = 0 and miR_34 = 0 and ZEB1_H = 0 and HMGA1 = 0 and N_bcatenin_H = 0 and bcatenin_Hif1a_complex = 1 or GSK3 = 0 and PAK1 = 0 and NfkB = 0 and SMAD2_3_4 = 0 and HMGA2 = 0 and miR_34 = 0 and ZEB1_H = 0 and HMGA1 = 0 and N_bcatenin_H = 1 or GSK3 = 0 and PAK1 = 0 and NfkB = 0 and SMAD2_3_4 = 0 and HMGA2 = 0 and miR_34 = 0 and ZEB1_H = 0 and HMGA1 = 1 or GSK3 = 0 and PAK1 = 0 and NfkB = 0 and SMAD2_3_4 = 0 and HMGA2 = 0 and miR_34 = 0 and ZEB1_H = 1 and ZEB1 = 0 and HMGA1 = 0 and N_bcatenin_H = 0 and bcatenin_Hif1a_complex = 1 or GSK3 = 0 and PAK1 = 0 and NfkB = 0 and SMAD2_3_4 = 0 and HMGA2 = 0 and miR_34 = 0 and ZEB1_H = 1 and ZEB1 = 0 and HMGA1 = 0 and N_bcatenin_H = 1 or GSK3 = 0 and PAK1 = 0 and NfkB = 0 and SMAD2_3_4 = 0 and HMGA2 = 0 and miR_34 = 0 and ZEB1_H = 1 and ZEB1 = 0 and HMGA1 = 1 or GSK3 = 0 and PAK1 = 0 and NfkB = 0 and SMAD2_3_4 = 0 and HMGA2 = 0 and miR_34 = 0 and ZEB1_H = 1 and ZEB1 = 1 or GSK3 = 0 and PAK1 = 0 and NfkB = 0 and SMAD2_3_4 = 0 and HMGA2 = 1 or GSK3 = 0 and PAK1 = 0 and NfkB = 0 and SMAD2_3_4 = 1 and HMGA2 = 0 and miR_34 = 0 or GSK3 = 0 and PAK1 = 0 and NfkB = 0 and SMAD2_3_4 = 1 and HMGA2 = 1 or GSK3 = 0 and PAK1 = 0 and NfkB = 1 and SMAD2_3_4 = 0 and HMGA2 = 0 and miR_34 = 0 and ZEB1_H = 0 and HMGA1 = 0 and N_bcatenin_H = 0 and bcatenin_Hif1a_complex = 1 or GSK3 = 0 and PAK1 = 0 and NfkB = 1 and SMAD2_3_4 = 0 and HMGA2 = 0 and miR_34 = 0 and ZEB1_H = 0 and HMGA1 = 0 and N_bcatenin_H = 1 or GSK3 = 0 and PAK1 = 0 and NfkB = 1 and SMAD2_3_4 = 0 and HMGA2 = 0 and miR_34 = 0 and ZEB1_H = 0 and HMGA1 = 1 or GSK3 = 0 and PAK1 = 0 and NfkB = 1 and SMAD2_3_4 = 0 and HMGA2 = 0 and miR_34 = 0 and ZEB1_H = 1 or GSK3 = 0 and PAK1 = 0 and NfkB = 1 and SMAD2_3_4 = 0 and HMGA2 = 0 and miR_34 = 1 and ZEB1_H = 0 and N_bcatenin_H = 0 and bcatenin_Hif1a_complex = 1 or GSK3 = 0 and PAK1 = 0 and NfkB = 1 and SMAD2_3_4 = 0 and HMGA2 = 0 and miR_34 = 1 and ZEB1_H = 0 and N_bcatenin_H = 1 or GSK3 = 0 and PAK1 = 0 and NfkB = 1 and SMAD2_3_4 = 0 and HMGA2 = 0 and miR_34 = 1 and ZEB1_H = 1 or GSK3 = 0 and PAK1 = 0 and NfkB = 1 and SMAD2_3_4 = 0 and HMGA2 = 1 or GSK3 = 0 and PAK1 = 0 and NfkB = 1 and SMAD2_3_4 = 1 and HMGA2 = 0 and miR_34 = 0 or GSK3 = 0 and PAK1 = 0 and NfkB = 1 and SMAD2_3_4 = 1 and HMGA2 = 0 and miR_34 = 1 and ZEB1_H = 0 and N_bcatenin_H = 0 and bcatenin_Hif1a_complex = 1 or GSK3 = 0 and PAK1 = 0 and NfkB = 1 and SMAD2_3_4 = 1 and HMGA2 = 0 and miR_34 = 1 and ZEB1_H = 0 and N_bcatenin_H = 1 or GSK3 = 0 and PAK1 = 0 and NfkB = 1 and SMAD2_3_4 = 1 and HMGA2 = 0 and miR_34 = 1 and ZEB1_H = 1 or GSK3 = 0 and PAK1 = 0 and NfkB = 1 and SMAD2_3_4 = 1 and HMGA2 = 1 or GSK3 = 0 and PAK1 = 1 or GSK3 = 1 and PAK1 = 0 and NfkB = 0 and HMGA2 = 0 and miR_34 = 0 and HMGA1 = 1 or GSK3 = 1 and PAK1 = 0 and NfkB = 0 and HMGA2 = 1 or GSK3 = 1 and PAK1 = 0 and NfkB = 1 and HMGA2 = 0 and miR_34 = 0 and ZEB1_H = 0 and HMGA1 = 0 and N_bcatenin_H = 0 and bcatenin_Hif1a_complex = 1 or GSK3 = 1 and PAK1 = 0 and NfkB = 1 and HMGA2 = 0 and miR_34 = 0 and ZEB1_H = 0 and HMGA1 = 0 and N_bcatenin_H = 1 or GSK3 = 1 and PAK1 = 0 and NfkB = 1 and HMGA2 = 0 and miR_34 = 0 and ZEB1_H = 0 and HMGA1 = 1 or GSK3 = 1 and PAK1 = 0 and NfkB = 1 and HMGA2 = 0 and miR_34 = 0 and ZEB1_H = 1 or GSK3 = 1 and PAK1 = 0 and NfkB = 1 and HMGA2 = 0 and miR_34 = 1 and ZEB1_H = 0 and N_bcatenin_H = 0 and bcatenin_Hif1a_complex = 1 or GSK3 = 1 and PAK1 = 0 and NfkB = 1 and HMGA2 = 0 and miR_34 = 1 and ZEB1_H = 0 and N_bcatenin_H = 1 or GSK3 = 1 and PAK1 = 0 and NfkB = 1 and HMGA2 = 0 and miR_34 = 1 and ZEB1_H = 1 and ZEB1 = 0 and N_bcatenin_H = 0 and bcatenin_Hif1a_complex = 1 or GSK3 = 1 and PAK1 = 0 and NfkB = 1 and HMGA2 = 0 and miR_34 = 1 and ZEB1_H = 1 and ZEB1 = 0 and N_bcatenin_H = 1 or GSK3 = 1 and PAK1 = 0 and NfkB = 1 and HMGA2 = 0 and miR_34 = 1 and ZEB1_H = 1 and ZEB1 = 1 or GSK3 = 1 and PAK1 = 0 and NfkB = 1 and HMGA2 = 1 or GSK3 = 1 and PAK1 = 1 and NfkB = 0 and HMGA2 = 0 and miR_34 = 0 and ZEB1_H = 0 and ZEB1 = 0 and HMGA1 = 0 and N_bcatenin_H = 0 and bcatenin_Hif1a_complex = 1 or GSK3 = 1 and PAK1 = 1 and NfkB = 0 and HMGA2 = 0 and miR_34 = 0 and ZEB1_H = 0 and ZEB1 = 0 and HMGA1 = 0 and N_bcatenin_H = 1 or GSK3 = 1 and PAK1 = 1 and NfkB = 0 and HMGA2 = 0 and miR_34 = 0 and ZEB1_H = 0 and ZEB1 = 0 and HMGA1 = 1 or GSK3 = 1 and PAK1 = 1 and NfkB = 0 and HMGA2 = 0 and miR_34 = 0 and ZEB1_H = 0 and ZEB1 = 1 and HMGA1 = 0 and N_bcatenin_H = 0 and bcatenin_Hif1a_complex = 0 and Hif1a_basal = 1 or GSK3 = 1 and PAK1 = 1 and NfkB = 0 and HMGA2 = 0 and miR_34 = 0 and ZEB1_H = 0 and ZEB1 = 1 and HMGA1 = 0 and N_bcatenin_H = 0 and bcatenin_Hif1a_complex = 1 or GSK3 = 1 and PAK1 = 1 and NfkB = 0 and HMGA2 = 0 and miR_34 = 0 and ZEB1_H = 0 and ZEB1 = 1 and HMGA1 = 0 and N_bcatenin_H = 1 or GSK3 = 1 and PAK1 = 1 and NfkB = 0 and HMGA2 = 0 and miR_34 = 0 and ZEB1_H = 0 and ZEB1 = 1 and HMGA1 = 1 or GSK3 = 1 and PAK1 = 1 and NfkB = 0 and HMGA2 = 0 and miR_34 = 0 and ZEB1_H = 1 and ZEB1 = 0 and HMGA1 = 0 and N_bcatenin_H = 0 and bcatenin_Hif1a_complex = 0 and Hif1a_basal = 1 or GSK3 = 1 and PAK1 = 1 and NfkB = 0 and HMGA2 = 0 and miR_34 = 0 and ZEB1_H = 1 and ZEB1 = 0 and HMGA1 = 0 and N_bcatenin_H = 0 and bcatenin_Hif1a_complex = 1 or GSK3 = 1 and PAK1 = 1 and NfkB = 0 and HMGA2 = 0 and miR_34 = 0 and ZEB1_H = 1 and ZEB1 = 0 and HMGA1 = 0 and N_bcatenin_H = 1 or GSK3 = 1 and PAK1 = 1 and NfkB = 0 and HMGA2 = 0 and miR_34 = 0 and ZEB1_H = 1 and ZEB1 = 0 and HMGA1 = 1 or GSK3 = 1 and PAK1 = 1 and NfkB = 0 and HMGA2 = 0 and miR_34 = 0 and ZEB1_H = 1 and ZEB1 = 1 or GSK3 = 1 and PAK1 = 1 and NfkB = 0 and HMGA2 = 0 and miR_34 = 1 and ZEB1_H = 0 and N_bcatenin_H = 0 and bcatenin_Hif1a_complex = 1 or GSK3 = 1 and PAK1 = 1 and NfkB = 0 and HMGA2 = 0 and miR_34 = 1 and ZEB1_H = 0 and N_bcatenin_H = 1 or GSK3 = 1 and PAK1 = 1 and NfkB = 0 and HMGA2 = 0 and miR_34 = 1 and ZEB1_H = 1 and ZEB1 = 0 and N_bcatenin_H = 0 and bcatenin_Hif1a_complex = 1 or GSK3 = 1 and PAK1 = 1 and NfkB = 0 and HMGA2 = 0 and miR_34 = 1 and ZEB1_H = 1 and ZEB1 = 0 and N_bcatenin_H = 1 or GSK3 = 1 and PAK1 = 1 and NfkB = 0 and HMGA2 = 0 and miR_34 = 1 and ZEB1_H = 1 and ZEB1 = 1 or GSK3 = 1 and PAK1 = 1 and NfkB = 0 and HMGA2 = 1 or GSK3 = 1 and PAK1 = 1 and NfkB = 1; otherwise 0
   inputs: GSK3 (inhibits), PAK1 (activates), NfkB (activates), SMAD2_3_4 (activates), HMGA2 (activates), miR_34 (inhibits), ZEB1_H (activates), ZEB1 (activates), HMGA1 (activates), N_bcatenin_H (activates), bcatenin_Hif1a_complex (activates), Hif1a_basal (activates)
- LEF1: level 1 if NfkB = 0 and SMAD2_3_4 = 0 and miR_200_c = 0 and ZEB1_H = 0 and ZEB1 = 1 or NfkB = 0 and SMAD2_3_4 = 0 and miR_200_c = 0 and ZEB1_H = 1 or NfkB = 0 and SMAD2_3_4 = 0 and miR_200_c = 1 and ZEB1_H = 1 or NfkB = 0 and SMAD2_3_4 = 1 or NfkB = 1; otherwise 0
   inputs: NfkB (activates), SMAD2_3_4 (activates), miR_200_c (inhibits), ZEB1_H (activates), ZEB1 (activates)
- SNAI2: level 1 if N_bcatenin = 0 and SMAD2_3_4 = 0 and HMGA2 = 0 and LEF1 = 0 and SNAI2 = 0 and HMGA1 = 1 or N_bcatenin = 0 and SMAD2_3_4 = 0 and HMGA2 = 0 and LEF1 = 0 and SNAI2 = 1 and Twist = 0 and HMGA1 = 1 or N_bcatenin = 0 and SMAD2_3_4 = 0 and HMGA2 = 0 and LEF1 = 0 and SNAI2 = 1 and Twist = 1 or N_bcatenin = 0 and SMAD2_3_4 = 0 and HMGA2 = 0 and LEF1 = 1 and SNAI2 = 0 and Twist = 0 and HMGA1 = 1 or N_bcatenin = 0 and SMAD2_3_4 = 0 and HMGA2 = 0 and LEF1 = 1 and SNAI2 = 0 and Twist = 1 and HMGA1 = 0 and N_bcatenin_H = 1 or N_bcatenin = 0 and SMAD2_3_4 = 0 and HMGA2 = 0 and LEF1 = 1 and SNAI2 = 0 and Twist = 1 and HMGA1 = 1 or N_bcatenin = 0 and SMAD2_3_4 = 0 and HMGA2 = 0 and LEF1 = 1 and SNAI2 = 1 and Twist = 0 and HMGA1 = 1 or N_bcatenin = 0 and SMAD2_3_4 = 0 and HMGA2 = 0 and LEF1 = 1 and SNAI2 = 1 and Twist = 1 or N_bcatenin = 0 and SMAD2_3_4 = 0 and HMGA2 = 1 or N_bcatenin = 0 and SMAD2_3_4 = 1 or N_bcatenin = 1 and SMAD2_3_4 = 0 and HMGA2 = 0 and Twist = 0 and HMGA1 = 1 or N_bcatenin = 1 and SMAD2_3_4 = 0 and HMGA2 = 0 and Twist = 1 or N_bcatenin = 1 and SMAD2_3_4 = 0 and HMGA2 = 1 or N_bcatenin = 1 and SMAD2_3_4 = 1; otherwise 0
   inputs: N_bcatenin (activates), SMAD2_3_4 (activates), HMGA2 (activates), LEF1 (activates), SNAI2 (activates), Twist (activates), HMGA1 (activates), N_bcatenin_H (activates)
- Twist: level 1 if Src_High = 0 and YAP = 0 and NfkB = 0 and HMGA2 = 0 and HMGA1 = 0 and bcatenin_Hif1a_complex = 1 and Casp3 = 0 or Src_High = 0 and YAP = 0 and NfkB = 0 and HMGA2 = 0 and HMGA1 = 1 and Casp3 = 0 or Src_High = 0 and YAP = 0 and NfkB = 0 and HMGA2 = 1 and Casp3 = 0 or Src_High = 0 and YAP = 0 and NfkB = 1 and HMGA2 = 0 and SNAI1 = 0 and HMGA1 = 0 and bcatenin_Hif1a_complex = 1 and Casp3 = 0 or Src_High = 0 and YAP = 0 and NfkB = 1 and HMGA2 = 0 and SNAI1 = 0 and HMGA1 = 1 and Casp3 = 0 or Src_High = 0 and YAP = 0 and NfkB = 1 and HMGA2 = 0 and SNAI1 = 1 and miR_34 = 0 and Casp3 = 0 or Src_High = 0 and YAP = 0 and NfkB = 1 and HMGA2 = 0 and SNAI1 = 1 and miR_34 = 1 and HMGA1 = 0 and bcatenin_Hif1a_complex = 1 and Casp3 = 0 or Src_High = 0 and YAP = 0 and NfkB = 1 and HMGA2 = 0 and SNAI1 = 1 and miR_34 = 1 and HMGA1 = 1 and Casp3 = 0 or Src_High = 0 and YAP = 0 and NfkB = 1 and HMGA2 = 1 and Casp3 = 0 or Src_High = 0 and YAP = 1 and NfkB = 0 and HMGA2 = 0 and HMGA1 = 0 and bcatenin_Hif1a_complex = 1 and Casp3 = 0 or Src_High = 0 and YAP = 1 and NfkB = 0 and HMGA2 = 0 and HMGA1 = 1 and Casp3 = 0 or Src_High = 0 and YAP = 1 and NfkB = 0 and HMGA2 = 1 and Casp3 = 0 or Src_High = 0 and YAP = 1 and NfkB = 1 and HMGA2 = 0 and SNAI1 = 0 and HMGA1 = 0 and bcatenin_Hif1a_complex = 1 and Casp3 = 0 or Src_High = 0 and YAP = 1 and NfkB = 1 and HMGA2 = 0 and SNAI1 = 0 and HMGA1 = 1 and Casp3 = 0 or Src_High = 0 and YAP = 1 and NfkB = 1 and HMGA2 = 0 and SNAI1 = 1 and Casp3 = 0 or Src_High = 0 and YAP = 1 and NfkB = 1 and HMGA2 = 1 and Casp3 = 0 or Src_High = 1 and YAP = 0 and NfkB = 0 and HMGA2 = 0 and HMGA1 = 0 and bcatenin_Hif1a_complex = 1 and Casp3 = 0 or Src_High = 1 and YAP = 0 and NfkB = 0 and HMGA2 = 0 and HMGA1 = 1 and Casp3 = 0 or Src_High = 1 and YAP = 0 and NfkB = 0 and HMGA2 = 1 and Casp3 = 0 or Src_High = 1 and YAP = 0 and NfkB = 1 and N_bcatenin = 0 and HMGA2 = 0 and SNAI1 = 0 and HMGA1 = 0 and bcatenin_Hif1a_complex = 1 and Casp3 = 0 or Src_High = 1 and YAP = 0 and NfkB = 1 and N_bcatenin = 0 and HMGA2 = 0 and SNAI1 = 0 and HMGA1 = 1 and Casp3 = 0 or Src_High = 1 and YAP = 0 and NfkB = 1 and N_bcatenin = 0 and HMGA2 = 0 and SNAI1 = 1 and miR_34 = 0 and Casp3 = 0 or Src_High = 1 and YAP = 0 and NfkB = 1 and N_bcatenin = 0 and HMGA2 = 0 and SNAI1 = 1 and miR_34 = 1 and HMGA1 = 0 and bcatenin_Hif1a_complex = 1 and Casp3 = 0 or Src_High = 1 and YAP = 0 and NfkB = 1 and N_bcatenin = 0 and HMGA2 = 0 and SNAI1 = 1 and miR_34 = 1 and HMGA1 = 1 and Casp3 = 0 or Src_High = 1 and YAP = 0 and NfkB = 1 and N_bcatenin = 0 and HMGA2 = 1 and Casp3 = 0 or Src_High = 1 and YAP = 0 and NfkB = 1 and N_bcatenin = 1 and HMGA2 = 0 and SNAI1 = 0 and HMGA1 = 0 and bcatenin_Hif1a_complex = 1 and Casp3 = 0 or Src_High = 1 and YAP = 0 and NfkB = 1 and N_bcatenin = 1 and HMGA2 = 0 and SNAI1 = 0 and HMGA1 = 1 and Casp3 = 0 or Src_High = 1 and YAP = 0 and NfkB = 1 and N_bcatenin = 1 and HMGA2 = 0 and SNAI1 = 1 and miR_34 = 0 and Casp3 = 0 or Src_High = 1 and YAP = 0 and NfkB = 1 and N_bcatenin = 1 and HMGA2 = 0 and SNAI1 = 1 and miR_34 = 1 and HMGA1 = 0 and bcatenin_Hif1a_complex = 0 and Hif1a_High = 1 and Casp3 = 0 or Src_High = 1 and YAP = 0 and NfkB = 1 and N_bcatenin = 1 and HMGA2 = 0 and SNAI1 = 1 and miR_34 = 1 and HMGA1 = 0 and bcatenin_Hif1a_complex = 1 and Casp3 = 0 or Src_High = 1 and YAP = 0 and NfkB = 1 and N_bcatenin = 1 and HMGA2 = 0 and SNAI1 = 1 and miR_34 = 1 and HMGA1 = 1 and Casp3 = 0 or Src_High = 1 and YAP = 0 and NfkB = 1 and N_bcatenin = 1 and HMGA2 = 1 and Casp3 = 0 or Src_High = 1 and YAP = 1 and NfkB = 0 and HMGA2 = 0 and HMGA1 = 0 and bcatenin_Hif1a_complex = 1 and Casp3 = 0 or Src_High = 1 and YAP = 1 and NfkB = 0 and HMGA2 = 0 and HMGA1 = 1 and Casp3 = 0 or Src_High = 1 and YAP = 1 and NfkB = 0 and HMGA2 = 1 and Casp3 = 0 or Src_High = 1 and YAP = 1 and NfkB = 1 and HMGA2 = 0 and SNAI1 = 0 and HMGA1 = 0 and bcatenin_Hif1a_complex = 1 and Casp3 = 0 or Src_High = 1 and YAP = 1 and NfkB = 1 and HMGA2 = 0 and SNAI1 = 0 and HMGA1 = 1 and Casp3 = 0 or Src_High = 1 and YAP = 1 and NfkB = 1 and HMGA2 = 0 and SNAI1 = 1 and Casp3 = 0 or Src_High = 1 and YAP = 1 and NfkB = 1 and HMGA2 = 1 and Casp3 = 0; otherwise 0
   inputs: Src_High (activates), YAP (activates), NfkB (activates), N_bcatenin (activates), HMGA2 (activates), SNAI1 (activates), miR_34 (inhibits), HMGA1 (activates), bcatenin_Hif1a_complex (activates), Hif1a_High (activates), Casp3 (inhibits)
- miR_34: level 1 if SNAI1 = 0 or SNAI1 = 1 and ZEB1_H = 0 and ZEB1 = 0; otherwise 0
   inputs: SNAI1 (inhibits), ZEB1_H (inhibits), ZEB1 (inhibits)
- miR_200_b: level 1 if c_Myb = 0 and SNAI1 = 0 and ZEB1_H = 0 and ZEB2 = 0 and p21 = 1 or c_Myb = 0 and SNAI1 = 1 and Twist = 0 and ZEB1_H = 0 and ZEB2 = 0 and p21 = 1 or c_Myb = 1 and SNAI1 = 0 and ZEB1_H = 0 and ZEB2 = 0 and p21 = 1 or c_Myb = 1 and SNAI1 = 1 and Twist = 0 and ZEB1_H = 0 and ZEB2 = 0 and p21 = 1 or c_Myb = 1 and SNAI1 = 1 and Twist = 1 and ZEB1_H = 0 and ZEB1 = 0 and ZEB2 = 0 and p21 = 1; otherwise 0
   inputs: c_Myb (activates), SNAI1 (inhibits), Twist (inhibits), ZEB1_H (inhibits), ZEB1 (inhibits), ZEB2 (inhibits), p21 (activates)
- miR_200_c: level 1 if c_Myb = 0 and SNAI1 = 0 or c_Myb = 0 and SNAI1 = 1 and Twist = 0 or c_Myb = 0 and SNAI1 = 1 and Twist = 1 and miR_200_c = 0 and ZEB1_H = 0 and ZEB1 = 0 and ZEB2 = 0 or c_Myb = 0 and SNAI1 = 1 and Twist = 1 and miR_200_c = 1 and ZEB1_H = 0 and ZEB2 = 0 or c_Myb = 1 and SNAI1 = 0 or c_Myb = 1 and SNAI1 = 1 and Twist = 0 or c_Myb = 1 and SNAI1 = 1 and Twist = 1 and ZEB1_H = 0 and ZEB2 = 0; otherwise 0
   inputs: c_Myb (activates), SNAI1 (inhibits), Twist (inhibits), miR_200_c (activates), ZEB1_H (inhibits), ZEB1 (inhibits), ZEB2 (inhibits)
- ZEB1_H: level 1 if LEF1 = 1 and SNAI2 = 0 and miR_200_c = 0 and ZEB1 = 1 and HMGA1 = 0 and N_bcatenin_H = 0 and b_catenin_TCF4 = 0 and Hif1a_basal = 1 and Hif1a_High = 1 or LEF1 = 1 and SNAI2 = 0 and miR_200_c = 0 and ZEB1 = 1 and HMGA1 = 0 and N_bcatenin_H = 0 and b_catenin_TCF4 = 1 and Hif1a_basal = 1 or LEF1 = 1 and SNAI2 = 0 and miR_200_c = 0 and ZEB1 = 1 and HMGA1 = 0 and N_bcatenin_H = 1 and Hif1a_basal = 1 or LEF1 = 1 and SNAI2 = 0 and miR_200_c = 0 and ZEB1 = 1 and HMGA1 = 1 and Hif1a_basal = 1 or LEF1 = 1 and SNAI2 = 1 and ZEB1 = 1 and HMGA1 = 0 and N_bcatenin_H = 0 and b_catenin_TCF4 = 0 and Hif1a_basal = 1 and Hif1a_High = 1 or LEF1 = 1 and SNAI2 = 1 and ZEB1 = 1 and HMGA1 = 0 and N_bcatenin_H = 0 and b_catenin_TCF4 = 1 and Hif1a_basal = 1 or LEF1 = 1 and SNAI2 = 1 and ZEB1 = 1 and HMGA1 = 0 and N_bcatenin_H = 1 and Hif1a_basal = 1 or LEF1 = 1 and SNAI2 = 1 and ZEB1 = 1 and HMGA1 = 1 and Hif1a_basal = 1; otherwise 0
   inputs: LEF1 (activates), SNAI2 (activates), miR_200_c (inhibits), ZEB1 (activates), HMGA1 (activates), N_bcatenin_H (activates), b_catenin_TCF4 (activates), Hif1a_basal (activates), Hif1a_High (activates)

This is model_id (BioModels MODEL2506050001). (part 2 of 4)